Compound: Rubratoxin B
KEGG compound C16767

Properties
  Formula: C26H30O11
  Exact mass: 518.1788
  Mol weight: 518.51

Classification
  Natural toxins > Fungal toxins > Mycotoxins > Others

Cross-references
  CAS: 21794-01-4
  PubChem: 96023291
  NIKKAJI: J9.265G
